Organism: Homo sapiens
Source: CORUM
Cell line: Sf9 cells
Purification: coimmunoprecipitation
Reference: PMID 25733868

Subunits (3):
- GNGT1 (G protein subunit gamma transducin 1): Guanine nucleotide-binding protein G(T) subunit gamma-T1
- GNAI1 (G protein subunit alpha i1): Guanine nucleotide-binding protein G(i) subunit alpha-1
- GNB1 (G protein subunit beta 1): Guanine nucleotide-binding protein G(I)/G(S)/G(T) subunit beta-1

Complex: Heterotrimeric G protein complex (GNAI1, GNB1, GNGT1)
Synonyms: GNAI1-GNGT1-GNB1 complex; G protein alpha-beta-gamma trimer; G-protein alphai1-gamma1-beta1
Functions: heterotrimeric G-protein complex; signal transduction; regulation of G protein-coupled receptor signaling pathway
